SynGO synapse annotation of Pip5k1c
Organism: Rattus norvegicus
Type: Gene Ontology causal activity model
Rationale: Fig 2 uses immunofluorescence analysis to demonstrate that PIP kinase Igamma is localized in the presynaptic compartment. Fig 6 uses immunogold electron microscopy to demonstrate that PIP kinase Igamma is localized to the presynaptic plasma membrane as well as the cytososl and coated endocytic intermediates. In figure 6C, the authors report a strikingly selective localization of PIPKIγ immunoreactivity on membrane regions directly adjacent to clathrin-coated buds while synaptic vesicles were consistently unlabelled.. Experimental description: From results, "Immunofluorescence of rat brain sections taken from the brain stem and stained with anti-PIPKIγ antibodies...".
Gene products: Pip5k1c

Annotated activities:
1. activity of Pip5k1c [PMID 11604140]
   occurs in: presynaptic endocytic zone membrane (part of brain) [PMID 11604140]

2. activity of Pip5k1c [PMID 11604140]
   occurs in: presynaptic endocytic zone membrane (part of brainstem) [PMID 11604140]